PRDM8: pathway-derived functional interactions
Reactome functional interaction network. Organism: Homo sapiens.

- PRDM8 inhibits (-) and is acted on by [activation, inhibition] HEYL, HOXC8, ILF3, SNAI1, SP1, ZEB2.
- PRDM8 is acted on by [expression control] TCF12.
- PRDM8 is functionally linked, without direction, to [same complex, shared input] BHLHE22.
- PRDM8 is functionally linked, without direction, to [same reaction] FOXF1.